MNXR167262: [ribosomal protein uS12] (aspartate(89)-C(3))-methylthiotransferase

Reaction: L-aspartate(89)-[ribosomal protein uS12]-methanesulfate (MNXM1090129) + (sulfur carrier)-H (MNXM1090953) + S-adenosyl-L-homocysteine (MNXM1102167) = L-aspartate(89)-[ribosomal protein uS12]-hydrogen (MNXM1090131) + (sulfur carrier)-SH (MNXM1090952) + S-adenosyl-L-methionine (MNXM1363767)
Not balanced or not checked.
Compounds:
- L-aspartate(89)-[ribosomal protein uS12]-methanesulfate (MNXM1090129; rheaG:10456)
- (sulfur carrier)-H (MNXM1090953; rheaG:14739)
- S-adenosyl-L-homocysteine (MNXM1102167; chebi:57856), C14H20N6O5S, charge 0, SMILES NC1=NC=NC2=C1N=CN2[C@@H]1O[C@H](CSCC[C@H]([NH3+])C(=O)[O-])[C@@H](O)[C@H]1O
- L-aspartate(89)-[ribosomal protein uS12]-hydrogen (MNXM1090131; rheaG:10461)
- (sulfur carrier)-SH (MNXM1090952; rheaG:14737)
- S-adenosyl-L-methionine (MNXM1363767; chebi:59789), C15H23N6O5S, charge 1, SMILES C[S+](CC[C@H]([NH3+])C(=O)[O-])C[C@H]1O[C@@H](N2C=NC3=C2N=CN=C3N)[C@H](O)[C@@H]1O
EC numbers: 2.8.4.4 ([ribosomal protein uS12] (aspartate(89)-C(3))-methylthiotransferase)

The same reaction in each source database:
- Rhea 37083: L-aspartate(89)-[ribosomal protein uS12]-hydrogen + (sulfur carrier)-SH + S-adenosyl-L-methionine = L-aspartate(89)-[ribosomal protein uS12]-methanesulfate + (sulfur carrier)-H + S-adenosyl-L-homocysteine + H(+)
